Kinetic measurements of one enzymatic reaction
Homo sapiens: carboxylesterase (EC 3.1.1.1), CES2 (O00748). Source: Characterization of pyrethroid hydrolysis by the human liver carboxylesterases hCE-1 and hCE-2 (PMID 16359636).
  forward direction; tissue liver; rate law Michaelis-Menten; recombinant; pH 8, 37 °C; Km((S)-alpha-Cyano(6-methoxy-2-naphthyl)-methyl-(1S)-trans-3-(2,2-dichlorovinyl)-2,2-dimethylcyclopropane carboxylate) 3.8e-06 ± 4e-07 M, kcat/Km((S)-alpha-Cyano(6-methoxy-2-naphthyl)-methyl-(1S)-trans-3-(2,2-dichlorovinyl)-2,2-dimethylcyclopropane carboxylate) 2e+04 ± 1667 M^-1 s^-1, kcat 0.07667 ± 0.005 s^-1
Homo sapiens: carboxylesterase (EC 3.1.1.1), CES1 (P23141). Source: Characterization of pyrethroid hydrolysis by the human liver carboxylesterases hCE-1 and hCE-2 (PMID 16359636).
  forward direction; tissue liver; rate law Michaelis-Menten; recombinant; pH 8, 37 °C; Km((S)-alpha-Cyano(6-methoxy-2-naphthyl)-methyl-(1S)-trans-3-(2,2-dichlorovinyl)-2,2-dimethylcyclopropane carboxylate) 2.4e-06 ± 8e-07 M, kcat/Km((S)-alpha-Cyano(6-methoxy-2-naphthyl)-methyl-(1S)-trans-3-(2,2-dichlorovinyl)-2,2-dimethylcyclopropane carboxylate) 1.183e+04 ± 500 M^-1 s^-1, kcat 0.02833 ± 0.006667 s^-1

Reaction: H2O + (S)-alpha-Cyano(6-methoxy-2-naphthyl)-methyl-(1S)-trans-3-(2,2-dichlorovinyl)-2,2-dimethylcyclopropane carboxylate <-> (1S)-trans-3-(2,2-Dichlorovinyl)-2,2-dimethylcyclopropane carboxylate + (S)-alpha-Cyano(6-methoxy-2-naphthyl)-methanol (SABIO-RK)